EC 4.2.3.5: chorismate synthase (part 2 of 2)

Other names: 5-enolpyruvylshikimate-3-phosphate phospholyase
Class: Lyases (EC 4.-.-.-) > Carbon-oxygen lyases (EC 4.2.-.-) > Acting on phosphates (EC 4.2.3.-)
Reaction catalysed:
- 5-O-(1-carboxyvinyl)-3-phosphoshikimate = chorismate + phosphate
Rhea reactions: 5-O-(1-carboxyvinyl)-3-phosphoshikimate = chorismate + phosphate (RHEA:21020)
Comments:
- The reaction goes via a radical mechanism that involves reduced FMN and its semiquinone (FMNH.).
- Shikimate is numbered so that the double-bond is between C-1 and C-2, but some earlier papers numbered the ring in the reverse direction.
- Formerly EC 4.6.1.4.
Cofactors recorded on its proteins: FMNH2 (712)
Pathways recorded on its proteins:
- Metabolic intermediate biosynthesis; chorismate biosynthesis; chorismate from D-erythrose 4-phosphate and phosphoenolpyruvate (717)

- Methanocaldococcus jannaschii (strain ATCC 43067 / DSM 2661 / JAL-1 / JCM 10045 / NBRC 100440) (Methanococcus jannaschii): aroC (Q58575)
- Methanocella arvoryzae (strain DSM 22066 / NBRC 105507 / MRE50): aroC (Q0W6Q8)
- Methanococcoides burtonii (strain DSM 6242 / NBRC 107633 / OCM 468 / ACE-M): aroC (Q12X75)
- Methanococcus aeolicus (strain ATCC BAA-1280 / DSM 17508 / OCM 812 / Nankai-3): aroC (A6UUV1)
- Methanococcus maripaludis (strain C5 / ATCC BAA-1333): aroC (A4FWK1)
- Methanococcus maripaludis (strain C7 / ATCC BAA-1331): aroC (A6VGS0)
- Methanococcus maripaludis (strain DSM 14266 / JCM 13030 / NBRC 101832 / S2 / LL): aroC (Q6LXL7)
- Methanococcus vannielii (strain ATCC 35089 / DSM 1224 / JCM 13029 / OCM 148 / SB): aroC (A6UPX8)
- Methanopyrus kandleri (strain AV19 / DSM 6324 / JCM 9639 / NBRC 100938): aroC (Q8TXN1)
- Methanosarcina acetivorans (strain ATCC 35395 / DSM 2834 / JCM 12185 / C2A): aroC (Q8TT87)
- Methanosarcina barkeri (strain Fusaro / DSM 804): aroC (Q46CJ6)
- Methanosarcina mazei (strain ATCC BAA-159 / DSM 3647 / Goe1 / Go1 / JCM 11833 / OCM 88) (Methanosarcina frisia): aroC (Q8PW84)
- Methanosphaera stadtmanae (strain ATCC 43021 / DSM 3091 / JCM 11832 / MCB-3): aroC (Q2NGS6)
- Methanothermobacter thermautotrophicus (strain ATCC 29096 / DSM 1053 / JCM 10044 / NBRC 100330 / Delta H) (Methanobacterium thermoautotrophicum): aroC (O26843)
- Methanothrix thermoacetophila (strain DSM 6194 / JCM 14653 / NBRC 101360 / PT) (Methanosaeta thermophila): aroC (A0B5I7)
- Methylacidiphilum infernorum (isolate V4) (Methylokorus infernorum (strain V4)): aroC (B3DXL0)
- Methylibium petroleiphilum (strain ATCC BAA-1232 / LMG 22953 / PM1): aroC (A2SFP8)
- Methylobacillus flagellatus (strain ATCC 51484 / DSM 6875 / VKM B-1610 / KT): aroC (Q1GZD3)
- Methylobacterium nodulans (strain LMG 21967 / CNCM I-2342 / ORS 2060): aroC (B8IS51)
- Methylobacterium radiotolerans (strain ATCC 27329 / DSM 1819 / JCM 2831 / NBRC 15690 / NCIMB 10815 / 0-1): aroC (B1M325)
- Methylobacterium sp. (strain 4-46): aroC (B0UJB1)
- Methylocella silvestris (strain DSM 15510 / CIP 108128 / LMG 27833 / NCIMB 13906 / BL2): aroC (B8ESC6)
- Methylococcus capsulatus (strain ATCC 33009 / NCIMB 11132 / Bath): aroC (Q60AY5)
- Methylorubrum extorquens (strain CM4 / NCIMB 13688) (Methylobacterium extorquens): aroC (B7KT24)
- Methylorubrum extorquens (strain PA1) (Methylobacterium extorquens): aroC (A9W6U7)
- Methylorubrum populi (strain ATCC BAA-705 / NCIMB 13946 / BJ001) (Methylobacterium populi): aroC (B1ZHL0)
- Micrococcus luteus (strain ATCC 4698 / DSM 20030 / JCM 1464 / CCM 169 / CCUG 5858 / IAM 1056 / NBRC 3333 / NCIMB 9278 / NCTC 2665 / VKM Ac-2230) (Micrococcus lysodeikticus): aroC (C5CCG1)
- Microcystis aeruginosa (strain NIES-843 / IAM M-2473): aroC (B0JWQ2)
- Moorella thermoacetica (strain ATCC 39073 / JCM 9320): aroC (Q2RI73)
- Mycobacterium avium (strain 104): aroC (A0QI61)
- Mycobacterium bovis (strain ATCC BAA-935 / AF2122/97): aroC (P63612)
- Mycobacterium bovis (strain BCG / Pasteur 1173P2): aroC (A1KLN7)
- Mycobacterium bovis (strain BCG / Tokyo 172 / ATCC 35737 / TMC 1019): aroC (C1AF08)
- Mycobacterium leprae (strain Br4923): aroC (B8ZUK0)
- Mycobacterium leprae (strain TN): aroC (Q9CCS6)
- Mycobacterium marinum (strain ATCC BAA-535 / M): aroC (B2HNC6)
- Mycobacterium sp. (strain JLS): aroC (A3PZ50)
- Mycobacterium sp. (strain KMS): aroC (A1UFI9)
- Mycobacterium sp. (strain MCS): aroC (Q1B9H4)
- Mycobacterium tuberculosis (strain ATCC 25177 / H37Ra): aroC (A5U5N9)
- Mycobacterium tuberculosis (strain ATCC 25618 / H37Rv): aroC (P9WPY1)
- Mycobacterium tuberculosis (strain CDC 1551 / Oshkosh): aroC (P9WPY0)
- Mycobacterium ulcerans (strain Agy99): aroC (A0PPH0)
- Mycobacteroides abscessus (strain ATCC 19977 / DSM 44196 / CCUG 20993 / CIP 104536 / JCM 13569 / NCTC 13031 / TMC 1543 / L948) (Mycobacterium abscessus): aroC (B1MCF1)
- Mycolicibacterium paratuberculosis (strain ATCC BAA-968 / K-10) (Mycobacterium paratuberculosis): aroC (Q741J9)
- Mycolicibacterium smegmatis (strain ATCC 700084 / mc(2)155) (Mycobacterium smegmatis): aroC (A0QWQ9)
- Mycolicibacterium vanbaalenii (strain DSM 7251 / JCM 13017 / BCRC 16820 / KCTC 9966 / NRRL B-24157 / PYR-1) (Mycobacterium vanbaalenii): aroC (A1T8F3)
- Neisseria gonorrhoeae (strain ATCC 700825 / FA 1090): aroC (Q5F756)
- Neisseria gonorrhoeae (strain NCCP11945): aroC (B4RN46)
- Neisseria meningitidis serogroup A / serotype 4A (strain DSM 15465 / Z2491): aroC (Q9JT81)
- Neisseria meningitidis serogroup B (strain ATCC BAA-335 / MC58): aroC (Q9JY99)
- Neisseria meningitidis serogroup C (strain 053442): aroC (A9M1Q2)
- Neisseria meningitidis serogroup C / serotype 2a (strain ATCC 700532 / DSM 15464 / FAM18): aroC (A1KV89)
- Neurospora crassa (strain ATCC 24698 / 74-OR23-1A / CBS 708.71 / DSM 1257 / FGSC 987): aro-2 (Q12640)
- Nitratidesulfovibrio vulgaris (strain ATCC 29579 / DSM 644 / CCUG 34227 / NCIMB 8303 / VKM B-1760 / Hildenborough) (Desulfovibrio vulgaris): aroC (Q72DN5)
- Nitratidesulfovibrio vulgaris (strain DP4) (Desulfovibrio vulgaris): aroC (A1VF90)
- Nitratidesulfovibrio vulgaris (strain DSM 19637 / Miyazaki F) (Desulfovibrio vulgaris): aroC (B8DRR9)
- Nitratiruptor sp. (strain SB155-2): aroC (A6Q1H1)
- Nitrobacter hamburgensis (strain DSM 10229 / NCIMB 13809 / X14): aroC (Q1QQ46)
- Nitrobacter winogradskyi (strain ATCC 25391 / DSM 10237 / CIP 104748 / NCIMB 11846 / Nb-255): aroC (Q3SUZ5)
- Nitrosococcus oceani (strain ATCC 19707 / BCRC 17464 / JCM 30415 / NCIMB 11848 / C-107): aroC (Q3J713)
- Nitrosomonas europaea (strain ATCC 19718 / CIP 103999 / KCTC 2705 / NBRC 14298): aroC (Q82TK9)
- Nitrosomonas eutropha (strain DSM 101675 / C91 / Nm57): aroC (Q0AEP5)
- Nitrosospira multiformis (strain ATCC 25196 / NCIMB 11849 / C 71): aroC (Q2Y7L8)
- Nocardia farcinica (strain IFM 10152): aroC (Q5YTK8)
- Nocardioides sp. (strain ATCC BAA-499 / JS614): aroC (A1SJD2)
- Nostoc punctiforme (strain ATCC 29133 / PCC 73102): aroC (B2J1W7)
- Nostoc sp. (strain PCC 7120 / SAG 25.82 / UTEX 2576): aroC (Q8YYP9)
- Novosphingobium aromaticivorans (strain ATCC 700278 / DSM 12444 / CCUG 56034 / CIP 105152 / NBRC 16084 / F199): aroC (Q2GCF2)
- Oceanobacillus iheyensis (strain DSM 14371 / CIP 107618 / JCM 11309 / KCTC 3954 / HTE831): aroC (Q8EQB6)
- Oleidesulfovibrio alaskensis (strain ATCC BAA-1058 / DSM 17464 / G20) (Desulfovibrio alaskensis): aroC (Q30XS4)
- Opitutus terrae (strain DSM 11246 / JCM 15787 / PB90-1): aroC (B1ZUM3)
- Paenarthrobacter aurescens (strain TC1): aroC (A1R705)
- Parabacteroides distasonis (strain ATCC 8503 / DSM 20701 / CIP 104284 / JCM 5825 / NCTC 11152): aroC (A6LDP9)
- Paraburkholderia phymatum (strain DSM 17167 / CIP 108236 / LMG 21445 / STM815) (Burkholderia phymatum): aroC (B2JK28)
- Paraburkholderia phytofirmans (strain DSM 17436 / LMG 22146 / PsJN) (Burkholderia phytofirmans): aroC (B2SZH3)
- Paraburkholderia xenovorans (strain LB400): aroC (Q13WE6)
- Paracidovorax citrulli (strain AAC00-1) (Acidovorax citrulli): aroC (A1TRH4)
- Paracoccus denitrificans (strain Pd 1222): aroC (A1BA52)
- Parafrankia sp. (strain EAN1pec): aroC (A8LE02)
- Paramagnetospirillum magneticum (strain ATCC 700264 / AMB-1) (Magnetospirillum magneticum): aroC (Q2W6Y1)
- Parasynechococcus marenigrum (strain WH8102): aroC (Q7U9F0)
- Parvibaculum lavamentivorans (strain DS-1 / DSM 13023 / NCIMB 13966): aroC (A7HR75)
- Pasteurella multocida (strain Pm70): aroC (P57840)
- Pectobacterium atrosepticum (strain SCRI 1043 / ATCC BAA-672) (Erwinia carotovora subsp. atroseptica): aroC (Q6D2M6)
- Pectobacterium carotovorum subsp. carotovorum (strain PC1): aroC (C6DA85)
- Pelagibacter ubique (strain HTCC1062): aroC (Q4FN06)
- Pelobacter propionicus (strain DSM 2379 / NBRC 103807 / OttBd1): aroC (A1AQL6)
- Pelodictyon phaeoclathratiforme (strain DSM 5477 / BU-1): aroC (B4SFH4)
- Pelotomaculum thermopropionicum (strain DSM 13744 / JCM 10971 / SI): aroC (A5D372)
- Phenylobacterium zucineum (strain HLK1): aroC (B4RHV8)
- Phocaeicola vulgatus (strain ATCC 8482 / DSM 1447 / JCM 5826 / CCUG 4940 / NBRC 14291 / NCTC 11154) (Bacteroides vulgatus): aroC (A6L3D0)
- Photobacterium profundum (strain SS9): aroC (Q6LNN4)
- Photorhabdus laumondii subsp. laumondii (strain DSM 15139 / CIP 105565 / TT01) (Photorhabdus luminescens subsp. laumondii): aroC (Q7N299)
- Picosynechococcus sp. (strain ATCC 27264 / PCC 7002 / PR-6) (Agmenellum quadruplicatum): aroC (B1XIM6)
- Plasmodium falciparum (isolate 3D7): CS (C6KT66)
- Plasmodium vivax (strain Salvador I): CS (A5K264)
- Polaromonas naphthalenivorans (strain CJ2): aroC (A1VQW9)
- Polaromonas sp. (strain JS666 / ATCC BAA-500): aroC (Q12CG7)
- Polynucleobacter asymbioticus (strain DSM 18221 / CIP 109841 / QLW-P1DMWA-1) (Polynucleobacter necessarius subsp. asymbioticus): aroC (A4SXH9)
- Polynucleobacter necessarius subsp. necessarius (strain STIR1): aroC (B1XUP3)
- Porphyromonas gingivalis (strain ATCC BAA-308 / W83): aroC (Q7MV04)
- Prochlorococcus marinus (strain AS9601): aroC (A2BP22)
- Prochlorococcus marinus (strain MIT 9211): aroC (A9BDJ2)
- Prochlorococcus marinus (strain MIT 9215): aroC (A8G2N2)
- Prochlorococcus marinus (strain MIT 9301): aroC (A3PAU4)
- Prochlorococcus marinus (strain MIT 9303): aroC (A2CCA2)
- Prochlorococcus marinus (strain MIT 9312): aroC (Q31CV7)
- Prochlorococcus marinus (strain MIT 9313): aroC (Q7V4Y9)
- Prochlorococcus marinus (strain MIT 9515): aroC (A2BUK4)
- Prochlorococcus marinus (strain NATL1A): aroC (A2C058)
- Prochlorococcus marinus (strain NATL2A): aroC (Q46HE7)
- Prochlorococcus marinus (strain SARG / CCMP1375 / SS120): aroC (P46894)
- Prochlorococcus marinus subsp. pastoris (strain CCMP1986 / NIES-2087 / MED4): aroC (Q7V364)
- Prosthecochloris aestuarii (strain DSM 271 / SK 413): aroC (B4S930)
- Proteus mirabilis (strain HI4320): aroC (B4EZG9)
- Protochlamydia amoebophila (strain UWE25): aroC (Q6MCU1)
- Pseudarthrobacter chlorophenolicus (strain ATCC 700700 / DSM 12829 / CIP 107037 / JCM 12360 / KCTC 9906 / NCIMB 13794 / A6) (Arthrobacter chlorophenolicus): aroC (B8H8V7)
- Pseudoalteromonas atlantica (strain T6c / ATCC BAA-1087): aroC (Q15VM5)
- Pseudoalteromonas translucida (strain TAC 125): aroC (Q3IJ50)
- Pseudomonas aeruginosa (strain ATCC 15692 / DSM 22644 / CIP 104116 / JCM 14847 / LMG 12228 / 1C / PRS 101 / PAO1): aroC (Q9I344)
- Pseudomonas aeruginosa (strain LESB58): aroC (B7UV40)
- Pseudomonas aeruginosa (strain UCBPP-PA14): aroC (Q02KH1)
- Pseudomonas entomophila (strain DSM 28517 / CCUG 61470 / CECT 7985 / L48): aroC (Q1ID65)
- Pseudomonas fluorescens (strain ATCC BAA-477 / NRRL B-23932 / Pf-5): aroC (Q4K8J3)
- Pseudomonas fluorescens (strain Pf0-1): aroC (Q3KFJ1)
- Pseudomonas fluorescens (strain SBW25): aroC (C3K084)
- Pseudomonas paraeruginosa (strain DSM 24068 / PA7) (Pseudomonas aeruginosa (strain PA7)): aroC (A6V7B0)
- Pseudomonas putida (strain ATCC 47054 / DSM 6125 / CFBP 8728 / NCIMB 11950 / KT2440): aroC (Q88LU7)
- Pseudomonas putida (strain ATCC 700007 / DSM 6899 / JCM 31910 / BCRC 17059 / LMG 24140 / F1): aroC (A5W794)
- Pseudomonas putida (strain GB-1): aroC (B0KUL0)
- Pseudomonas putida (strain W619): aroC (B1J4S1)
- Pseudomonas savastanoi pv. phaseolicola (strain 1448A / Race 6) (Pseudomonas syringae pv. phaseolicola (strain 1448A / Race 6)): aroC (Q48KN0)
- Pseudomonas syringae pv. syringae (strain B728a): aroC (Q4ZVC2)
- Pseudomonas syringae pv. tomato (strain ATCC BAA-871 / DC3000): aroC (Q884P5)
- Psychrobacter arcticus (strain DSM 17307 / VKM B-2377 / 273-4): aroC (Q4FRQ5)
- Psychrobacter cryohalolentis (strain ATCC BAA-1226 / DSM 17306 / VKM B-2378 / K5): aroC (Q1QA91)
- Psychrobacter sp. (strain PRwf-1): aroC (A5WDY8)
- Psychromonas ingrahamii (strain DSM 17664 / CCUG 51855 / 37): aroC (A1STP2)
- Pyrobaculum aerophilum (strain ATCC 51768 / DSM 7523 / JCM 9630 / CIP 104966 / NBRC 100827 / IM2): aroC (Q8ZW90)
- Pyrobaculum arsenaticum (strain DSM 13514 / JCM 11321 / PZ6): aroC (A4WMP8)
- Pyrobaculum calidifontis (strain DSM 21063 / JCM 11548 / VA1): aroC (A3MUI8)
- Pyrobaculum islandicum (strain DSM 4184 / JCM 9189 / GEO3): aroC (A1RVD1)
- Pyrobaculum neutrophilum (strain DSM 2338 / JCM 9278 / NBRC 100436 / V24Sta) (Thermoproteus neutrophilus): aroC (B1YD56)
- Pyrococcus abyssi (strain GE5 / Orsay): aroC (Q9V1H0)
- Ralstonia nicotianae (strain ATCC BAA-1114 / GMI1000) (Ralstonia solanacearum): aroC (Q8XZ40)
- Ralstonia pickettii (strain 12J): aroC (B2UGK8)
- Rhizobium etli (strain ATCC 51251 / DSM 11541 / JCM 21823 / NBRC 15573 / CFN 42): aroC (Q2KBP0)
- Rhizobium etli (strain CIAT 652): aroC (B3PS94)
- Rhizobium johnstonii (strain DSM 114642 / LMG 32736 / 3841) (Rhizobium leguminosarum bv. viciae): aroC (Q1MKK1)
- Rhizobium leguminosarum bv. trifolii (strain WSM2304): aroC (B5ZST4)
- Rhizobium meliloti (strain 1021) (Ensifer meliloti) (Sinorhizobium meliloti): aroC (Q92RH3)
- Rhizorhabdus wittichii (strain DSM 6014 / CCUG 31198 / JCM 15750 / NBRC 105917 / EY 4224 / RW1) (Sphingomonas wittichii): aroC (A5VFP1)
- Rhodococcus jostii (strain RHA1): aroC (Q0S0N2)
- Rhodococcus opacus (strain B4): aroC (C1B4H9)
- Rhodopirellula baltica (strain DSM 10527 / NCIMB 13988 / SH1): aroC (Q7UPN5)
- Rhodopseudomonas palustris (strain ATCC BAA-98 / CGA009): aroC (Q6NAI4)
- Rhodopseudomonas palustris (strain BisA53): aroC (Q07HS5)
- Rhodopseudomonas palustris (strain BisB18): aroC (Q21A81)
- Rhodopseudomonas palustris (strain BisB5): aroC (Q13BI7)
- Rhodopseudomonas palustris (strain HaA2): aroC (Q2J0T8)
- Rhodopseudomonas palustris (strain TIE-1): aroC (B3QIL0)
- Rhodospirillum centenum (strain ATCC 51521 / SW): aroC (B6IRC6)
- Rhodospirillum rubrum (strain ATCC 11170 / ATH 1.1.1 / DSM 467 / LMG 4362 / NCIMB 8255 / S1): aroC (Q2RR25)
- Rippkaea orientalis (strain PCC 8801 / RF-1) (Cyanothece sp. (strain PCC 8801)): aroC (B7JVZ9)
- Roseiflexus castenholzii (strain DSM 13941 / HLO8): aroC (A7NQM2)
- Roseiflexus sp. (strain RS-1): aroC (A5UUN7)
- Roseobacter denitrificans (strain ATCC 33942 / OCh 114) (Erythrobacter sp. (strain OCh 114)) (Roseobacter denitrificans): aroC (Q16CN2)
- Rubrobacter xylanophilus (strain DSM 9941 / JCM 11954 / NBRC 16129 / PRD-1): aroC (Q1AW05)
- Ruegeria pomeroyi (strain ATCC 700808 / DSM 15171 / DSS-3) (Silicibacter pomeroyi): aroC (Q5LX60)
- Ruegeria sp. (strain TM1040) (Silicibacter sp.): aroC (Q1GCR5)
- Ruthia magnifica subsp. Calyptogena magnifica: aroC (A1AW83)
- Saccharolobus islandicus (strain L.S.2.15 / Lassen #1) (Sulfolobus islandicus): aroC (C3MRB7)
- Saccharolobus islandicus (strain M.14.25 / Kamchatka #1) (Sulfolobus islandicus): aroC (C3MXK6)
- Saccharolobus islandicus (strain M.16.27) (Sulfolobus islandicus): aroC (C3MZF2)
- Saccharolobus islandicus (strain M.16.4 / Kamchatka #3) (Sulfolobus islandicus): aroC (C4KIN2)
- Saccharolobus islandicus (strain Y.G.57.14 / Yellowstone #1) (Sulfolobus islandicus): aroC (C3N7H4)
- Saccharolobus islandicus (strain Y.N.15.51 / Yellowstone #2) (Sulfolobus islandicus): aroC (C3NG02)
- Saccharolobus solfataricus (strain ATCC 35092 / DSM 1617 / JCM 11322 / P2) (Sulfolobus solfataricus): aroC (Q980I7)
- Saccharomyces cerevisiae (strain ATCC 204508 / S288c) (Baker's yeast): ARO2 (P28777)
- Saccharophagus degradans (strain 2-40 / ATCC 43961 / DSM 17024): aroC (Q21IX8)
- Saccharopolyspora erythraea (strain ATCC 11635 / DSM 40517 / JCM 4748 / NBRC 13426 / NCIMB 8594 / NRRL 2338): aroC (A4FBE6)
- Salinibacter ruber (strain DSM 13855 / M31): aroC (Q2S0W2)
- Salinispora tropica (strain ATCC BAA-916 / DSM 44818 / JCM 13857 / NBRC 105044 / CNB-440): aroC (A4X607)
- Salmonella agona (strain SL483): aroC (B5EZR6)
- Salmonella arizonae (strain ATCC BAA-731 / CDC346-86 / RSK2980): aroC (A9MJ42)
- Salmonella choleraesuis (strain SC-B67): aroC (Q57LX0)
- Salmonella dublin (strain CT_02021853): aroC (B5FPM7)
- Salmonella enteritidis PT4 (strain P125109): aroC (B5R3R5)
- Salmonella gallinarum (strain 287/91 / NCTC 13346): aroC (B5RCK9)
- Salmonella heidelberg (strain SL476): aroC (B4TCA5)
- Salmonella newport (strain SL254): aroC (B4SZQ7)
- Salmonella paratyphi A (strain AKU_12601): aroC (B5BBA5)
- Salmonella paratyphi A (strain ATCC 9150 / SARB42): aroC (Q5PCX2)
- Salmonella paratyphi B (strain ATCC BAA-1250 / SPB7): aroC (A9N460)
- Salmonella schwarzengrund (strain CVM19633): aroC (B4TQB9)
- Salmonella typhi: aroC (P16280)
- Salmonella typhimurium (strain LT2 / SGSC1412 / ATCC 700720): aroC (P58729)
- Schizosaccharomyces pombe (strain 972 / ATCC 24843) (Fission yeast): SPCC1223.14 (O74413)
- Serratia proteamaculans (strain 568): aroC (A8GH82)
- Shewanella amazonensis (strain ATCC BAA-1098 / SB2B): aroC (A1S7K8)
- Shewanella baltica (strain OS155 / ATCC BAA-1091): aroC (A3D676)
- Shewanella baltica (strain OS185): aroC (A6WQ14)
- Shewanella baltica (strain OS195): aroC (A9KTV7)
- Shewanella baltica (strain OS223): aroC (B8EEA7)
- Shewanella denitrificans (strain OS217 / ATCC BAA-1090 / DSM 15013): aroC (Q12P04)
- Shewanella frigidimarina (strain NCIMB 400): aroC (Q07ZQ7)
- Shewanella loihica (strain ATCC BAA-1088 / PV-4): aroC (A3QFN4)
- Shewanella putrefaciens (strain CN-32 / ATCC BAA-453): aroC (A4Y889)
- Shewanella sediminis (strain HAW-EB3): aroC (A8FTS6)
- Shewanella sp. (strain ANA-3): aroC (A0KV84)
- Shewanella sp. (strain MR-4): aroC (Q0HKC3)
- Shewanella sp. (strain MR-7): aroC (Q0HWM5)
- Shewanella sp. (strain W3-18-1): aroC (A1RIA0)
- Shewanella woodyi (strain ATCC 51908 / MS32): aroC (B1KKS1)
- Shigella boydii serotype 18 (strain CDC 3083-94 / BS512): aroC (B2TWB1)
- Shigella boydii serotype 4 (strain Sb227): aroC (Q31YC9)
- Shigella dysenteriae serotype 1 (strain Sd197): aroC (Q32DK8)
- Shigella flexneri: aroC (Q83QQ5)
- Shigella flexneri serotype 5b (strain 8401): aroC (Q0T2F6)
- Shigella sonnei (strain Ss046): aroC (Q3YZN2)
- Shouchella clausii (strain KSM-K16) (Alkalihalobacillus clausii): aroC (Q5WGS8)
- Sinorhizobium fredii (strain NBRC 101917 / NGR234): aroC (C3MHI8)
- Sinorhizobium medicae (strain WSM419) (Ensifer medicae): aroC (A6U6U1)
- Sodalis glossinidius (strain morsitans): aroC (Q2NSH3)
- Solanum lycopersicum (Tomato) (Lycopersicon esculentum): CS1 (Q42884), CS2 (Q42885)
- Solibacter usitatus (strain Ellin6076): aroC (Q023V7)
- Sphingopyxis alaskensis (strain DSM 13593 / LMG 18877 / RB2256) (Sphingomonas alaskensis): aroC (Q1GVE2)
- Staphylococcus aureus: aroC (Q59803)
- Staphylococcus aureus (strain COL): aroC (Q5HFV7)
- Staphylococcus aureus (strain JH1): aroC (A6U1T5)
- Staphylococcus aureus (strain JH9): aroC (A5ISZ6)
- Staphylococcus aureus (strain MRSA252): aroC (Q6GGU3)
- Staphylococcus aureus (strain MSSA476): aroC (Q6G996)
- Staphylococcus aureus (strain MW2): aroC (Q8NWN3)
- Staphylococcus aureus (strain Mu3 / ATCC 700698): aroC (A7X2G8)
- Staphylococcus aureus (strain Mu50 / ATCC 700699): aroC (P63613)
- Staphylococcus aureus (strain N315): aroC (P63614)
- Staphylococcus aureus (strain NCTC 8325 / PS 47): aroC (Q2FYG9)
- Staphylococcus aureus (strain Newman): aroC (A6QH17)
- Staphylococcus aureus (strain USA300 / TCH1516): aroC (A8Z446)
- Staphylococcus aureus (strain USA300): aroC (Q2FGX4)
- Staphylococcus aureus (strain bovine RF122 / ET3-1): aroC (Q2YY88)
- Staphylococcus carnosus (strain TM300): aroC (B9DNV2)
- Staphylococcus epidermidis (strain ATCC 12228 / FDA PCI 1200): aroC (Q8CP67)
- Staphylococcus epidermidis (strain ATCC 35984 / DSM 28319 / BCRC 17069 / CCUG 31568 / BM 3577 / RP62A): aroC (Q5HP77)
- Staphylococcus haemolyticus (strain JCSC1435): aroC (Q4L6H0)
- Staphylococcus saprophyticus subsp. saprophyticus (strain ATCC 15305 / DSM 20229 / NCIMB 8711 / NCTC 7292 / S-41): aroC (Q49XS2)
- Stenotrophomonas maltophilia (strain K279a): aroC (B2FP01)
- Stenotrophomonas maltophilia (strain R551-3): aroC (B4SQW1)
- Streptococcus agalactiae serotype III (strain NEM316): aroC (Q8E4F4)
- Streptococcus agalactiae serotype Ia (strain ATCC 27591 / A909 / CDC SS700): aroC (Q3K0D5)
- Streptococcus agalactiae serotype V (strain ATCC BAA-611 / 2603 V/R): aroC (Q8DYU6)
- Streptococcus equi subsp. equi (strain 4047): aroC (C0M8T9)
- Streptococcus equi subsp. zooepidemicus (strain H70): aroC (C0MGL3)
- Streptococcus equi subsp. zooepidemicus (strain MGCS10565): aroC (B4U2K7)
- Streptococcus mutans serotype c (strain ATCC 700610 / UA159): aroC (Q8DUW1)
- Streptococcus pneumoniae (strain 70585): aroC (C1C7X5)
- Streptococcus pneumoniae (strain ATCC 700669 / Spain 23F-1): aroC (B8ZKM3)
- Streptococcus pneumoniae (strain ATCC BAA-255 / R6): aroC (P0A2Y7)
- Streptococcus pneumoniae (strain CGSP14): aroC (B2IQJ2)
- Streptococcus pneumoniae (strain Hungary19A-6): aroC (B1ICH5)
- Streptococcus pneumoniae (strain JJA): aroC (C1CEW3)
- Streptococcus pneumoniae (strain P1031): aroC (C1CL83)
- Streptococcus pneumoniae (strain Taiwan19F-14): aroC (C1CQY1)
- Streptococcus pneumoniae serotype 19F (strain G54): aroC (B5E5N2)
- Streptococcus pneumoniae serotype 2 (strain D39 / NCTC 7466): aroC (Q04JX3)
- Streptococcus pneumoniae serotype 4 (strain ATCC BAA-334 / TIGR4): aroC (P0A2Y6)
- Streptococcus pyogenes serotype M1: aroC (Q9A0E4)
- Streptococcus pyogenes serotype M12 (strain MGAS2096): aroC (Q1JCG6)
- Streptococcus pyogenes serotype M12 (strain MGAS9429): aroC (Q1JME4)
- Streptococcus pyogenes serotype M18 (strain MGAS8232): aroC (Q8P1H5)
- Streptococcus pyogenes serotype M2 (strain MGAS10270): aroC (Q1JHJ1)
- Streptococcus pyogenes serotype M28 (strain MGAS6180): aroC (Q48U88)
- Streptococcus pyogenes serotype M3 (strain ATCC BAA-595 / MGAS315): aroC (P0CZ78)
- Streptococcus pyogenes serotype M3 (strain SSI-1): aroC (P0CZ79)
- Streptococcus pyogenes serotype M4 (strain MGAS10750): aroC (Q1J7B2)
- Streptococcus pyogenes serotype M49 (strain NZ131): aroC (B5XKU4)
- Streptococcus pyogenes serotype M5 (strain Manfredo): aroC (A2RF78)
- Streptococcus pyogenes serotype M6 (strain ATCC BAA-946 / MGAS10394): aroC (Q5XCT6)
- Streptococcus sanguinis (strain SK36): aroC (A3CNV6)
- Streptococcus suis (strain 05ZYH33): aroC (A4VVT9)
- Streptococcus suis (strain 98HAH33): aroC (A4W246)
- Streptococcus thermophilus (strain ATCC BAA-250 / LMG 18311): aroC (Q5M555)
- Streptococcus thermophilus (strain ATCC BAA-491 / LMD-9): aroC (Q03LH3)
- Streptococcus thermophilus (strain CNRZ 1066): aroC (Q5M0L9)
- Streptococcus uberis (strain ATCC BAA-854 / 0140J): aroC (B9DU46)
- Streptomyces avermitilis (strain ATCC 31267 / DSM 46492 / JCM 5070 / NBRC 14893 / NCIMB 12804 / NRRL 8165 / MA-4680): aroC (Q827S0)
- Streptomyces coelicolor (strain ATCC BAA-471 / A3(2) / M145): aroC (Q9KXQ4)
- Stutzerimonas stutzeri (strain A1501) (Pseudomonas stutzeri): aroC (A4VM84)
- Sulfolobus acidocaldarius (strain ATCC 33909 / DSM 639 / JCM 8929 / NBRC 15157 / NCIMB 11770): aroC (Q4JC74)
- Sulfurihydrogenibium sp. (strain YO3AOP1): aroC (B2V7C0)
- Sulfurimonas denitrificans (strain ATCC 33889 / DSM 1251) (Thiomicrospira denitrificans (strain ATCC 33889 / DSM 1251)): aroC (Q30NY4)
- Sulfurisphaera tokodaii (strain DSM 16993 / JCM 10545 / NBRC 100140 / 7) (Sulfolobus tokodaii): aroC (Q96Y94)
- Sulfurovum sp. (strain NBC37-1): aroC (A6QCJ1)
- Symbiobacterium thermophilum (strain DSM 24528 / JCM 14929 / IAM 14863 / T): aroC (Q67N08)
- Synechococcus elongatus (strain ATCC 33912 / PCC 7942 / FACHB-805) (Anacystis nidulans R2): aroC (Q31RS5)
- Synechococcus sp. (strain ATCC 27144 / PCC 6301 / SAUG 1402/1) (Anacystis nidulans): aroC (Q5N2I0)
- Synechococcus sp. (strain CC9311): aroC (Q0ID82)
- Synechococcus sp. (strain CC9605): aroC (Q3AMV2)
- Synechococcus sp. (strain CC9902): aroC (Q3AUR6)
- Synechococcus sp. (strain JA-2-3B'a(2-13)) (Cyanobacteria bacterium Yellowstone B-Prime): aroC (Q2JLD4)
- Synechococcus sp. (strain JA-3-3Ab) (Cyanobacteria bacterium Yellowstone A-Prime): aroC (Q2JXD0)
- Synechococcus sp. (strain RCC307): aroC (A5GW34)
- Synechococcus sp. (strain WH7803): aroC (A5GIL9)
- Synechocystis sp. (strain ATCC 27184 / PCC 6803 / Kazusa): aroC (P23353)
- Syntrophobacter fumaroxidans (strain DSM 10017 / MPOB): aroC (A0LE92)
- Syntrophomonas wolfei subsp. wolfei (strain DSM 2245B / Goettingen): aroC (Q0AZJ3)
- Syntrophotalea carbinolica (strain DSM 2380 / NBRC 103641 / GraBd1) (Pelobacter carbinolicus): aroC (Q3A2N5)
- Syntrophus aciditrophicus (strain SB): aroC (Q2LUC8)
- Teredinibacter turnerae (strain ATCC 39867 / T7901): aroC (C5BL71)
- Thermoanaerobacter pseudethanolicus (strain ATCC 33223 / 39E) (Clostridium thermohydrosulfuricum): aroC (B0K8B2)
- Thermoanaerobacter sp. (strain X514): aroC (B0K3V6)
- Thermobifida fusca (strain YX): aroC (Q47QY9)
- Thermococcus gammatolerans (strain DSM 15229 / JCM 11827 / EJ3): aroC (C5A782)
- Thermococcus kodakarensis (strain ATCC BAA-918 / JCM 12380 / KOD1) (Pyrococcus kodakaraensis (strain KOD1)): aroC (Q5JFT4)
- Thermoplasma acidophilum (strain ATCC 25905 / DSM 1728 / JCM 9062 / NBRC 15155 / AMRC-C165): aroC (Q9HJY7)
- Thermoplasma volcanium (strain ATCC 51530 / DSM 4299 / JCM 9571 / NBRC 15438 / GSS1): aroC (Q97AR9)
- Thermosynechococcus vestitus (strain NIES-2133 / IAM M-273 / BP-1): aroC (Q8DLM1)
- Thermotoga maritima (strain ATCC 43589 / DSM 3109 / JCM 10099 / NBRC 100826 / MSB8): aroC (Q9WYI2)
- Thermotoga sp. (strain RQ2): aroC (B1L9E3)
- Thermus thermophilus (strain ATCC 27634 / DSM 579 / HB8): aroC (Q5SII5)
- Thermus thermophilus (strain ATCC BAA-163 / DSM 7039 / HB27): aroC (Q72IW3)
- Thiobacillus denitrificans (strain ATCC 25259 / T1): aroC (Q3SL02)
- Tolumonas auensis (strain DSM 9187 / NBRC 110442 / TA 4): aroC (C4L8D2)
- Toxoplasma gondii: AROC (O02607)
- Treponema denticola (strain ATCC 35405 / DSM 14222 / CIP 103919 / JCM 8153 / KCTC 15104): aroC (Q73NM0)
- Trichlorobacter lovleyi (strain ATCC BAA-1151 / DSM 17278 / SZ) (Geobacter lovleyi): aroC (B3E9N0)
- Trichodesmium erythraeum (strain IMS101): aroC (Q110N5)
- Trichormus variabilis (strain ATCC 29413 / PCC 7937) (Anabaena variabilis): aroC (Q3MFM3)
- Tropheryma whipplei (strain TW08/27) (Whipple's bacillus): aroC (Q83HU6)
- Tropheryma whipplei (strain Twist) (Whipple's bacillus): aroC (Q83GD5)
- Variovorax paradoxus (strain S110): aroC (C5CS25)
- Verminephrobacter eiseniae (strain EF01-2): aroC (A1WL18)
- Verticillium dahliae (strain VdLs.17 / ATCC MYA-4575 / FGSC 10137) (Verticillium wilt): ARO2 (G2XBQ9)
- Vesicomyosocius okutanii subsp. Calyptogena okutanii (strain HA): aroC (A5CX05)
- Vibrio anguillarum (strain ATCC 68554 / 775) (Listonella anguillarum): aroC (P39198)
- Vibrio campbellii (strain ATCC BAA-1116): aroC (A7MS71)
- Vibrio cholerae serotype O1 (strain ATCC 39315 / El Tor Inaba N16961): aroC (Q9KQ85)
- Vibrio cholerae serotype O1 (strain ATCC 39541 / Classical Ogawa 395 / O395): aroC (A5F6F4)
- Vibrio cholerae serotype O1 (strain M66-2): aroC (C3LP65)
- Vibrio parahaemolyticus serotype O3:K6 (strain RIMD 2210633): aroC (Q87MM9)
- Vibrio vulnificus (strain CMCP6): aroC (Q8DB42)
- Vibrio vulnificus (strain YJ016): aroC (Q7MIT1)
- Wolinella succinogenes (strain ATCC 29543 / DSM 1740 / CCUG 13145 / JCM 31913 / LMG 7466 / NCTC 11488 / FDC 602W) (Vibrio succinogenes): aroC (Q7M841)
- Xanthobacter versatilis: aroC (A7IMW7)
- Xanthomonas campestris pv. campestris (strain 8004): aroC (Q4UWE0)
- Xanthomonas campestris pv. campestris (strain ATCC 33913 / DSM 3586 / NCPPB 528 / LMG 568 / P 25): aroC (Q8P7R0)
- Xanthomonas campestris pv. campestris (strain B100): aroC (B0RR76)
- Xanthomonas citri pv. citri (strain 306): aroC (Q8PJ20)
- Xanthomonas euvesicatoria pv. vesicatoria (strain 85-10) (Xanthomonas campestris pv. vesicatoria): aroC (Q3BRK5)
- Xanthomonas oryzae pv. oryzae (strain KACC10331 / KXO85): aroC (Q5GXQ6)
- Xanthomonas oryzae pv. oryzae (strain MAFF 311018): aroC (Q2P0T3)
- Xanthomonas oryzae pv. oryzae (strain PXO99A): aroC (B2SVP7)
- Xylella fastidiosa (strain 9a5c): aroC (Q9PDL0)
- Xylella fastidiosa (strain M12): aroC (B0U6K0)
- Xylella fastidiosa (strain M23): aroC (B2I9I6)
- Xylella fastidiosa (strain Temecula1 / ATCC 700964): aroC (Q87DS4)
- Yersinia enterocolitica serotype O:8 / biotype 1B (strain NCTC 13174 / 8081): aroC (A1JK48)
- Yersinia pestis: aroC (Q8ZD41)
- Yersinia pestis (strain Pestoides F): aroC (A4TM78)
- Yersinia pestis bv. Antiqua (strain Angola): aroC (A9R7W3)
- Yersinia pestis bv. Antiqua (strain Antiqua): aroC (Q1C664)
- Yersinia pestis bv. Antiqua (strain Nepal516): aroC (Q1CHK6)
- Yersinia pseudotuberculosis serotype I (strain IP32953): aroC (Q668V5)
- Yersinia pseudotuberculosis serotype IB (strain PB1/+): aroC (B2K8I9)
- Yersinia pseudotuberculosis serotype O:1b (strain IP 31758): aroC (A7FGK6)
- Yersinia pseudotuberculosis serotype O:3 (strain YPIII): aroC (B1JGG7)
- Zinderia insecticola (strain CARI): aroC (E0TIQ1)
- Zymomonas mobilis subsp. mobilis (strain ATCC 31821 / ZM4 / CP4): aroC (Q5NLU3)
